One subsystem of iNJ661, a genome-scale metabolic model of Mycobacterium tuberculosis H37Rv: 86 reactions.

Boundary reactions, extracellular space, leaves the system: L-Malate; L-Lysine; L-Leucine; Lactose; L-Lactate; L-Isoleucine; Indole 3 acetaldehyde; L-Histidine; Hexadecanoate (n-C16:0); Hydrogen sulfide; Hydrogen; Reduced glutathione; Glycerol 3-phosphate; Glycine betaine; Glycine; D-Galactose; Fumarate; Fe2+; Ethanolamine; Cytidine; L-Carnitine; Co2+; Coenzyme A; CO2; Choline; Bimane; ATP; L-Aspartate; L-Asparagine; L-Arginine; L-Arabinose; D Arabinose; L-Alanine; D-Alanine; L-Methionine; Methanol; Maltoheptaose; Maltose; Beta-Alanine; Acetyl-cystine-bimane; D-Xylose; L-Valine; L-Tyrosine; Tetradecanoate (n-C14:0); Thiosulfate; L-Tryptophan; Trehalose; L-Threonine; L-tartrate; Succinate; Shikimate; L-Serine; D-Serine; D-Ribose; Pyruvate; L-Proline; Phenol phthiocerol dimycocerosate (Mtb); Propionate (n-C3:0); L-Phenylalanine; Phenol palmitic acid; Phthiocerol dimycocerosate A (Mtb); Phenylacetic acid; Ornithine; Octadecanoate (n-C18:0); Nitric oxide; Nitrate; Nitrite; Magnesium.
Boundary reactions, extracellular space, both ways: Potassium; H+; H2O; Carbonic acid; Glycerol; L-Glutamate; D-Glucose; Iron (Fe3+); Copper; Chloride; Citrate; Calcium; Sulfate; Phosphate; O2; Ammonium; Sodium.
Boundary reactions, extracellular space, closed by default: Carbon monoxide.

Subsystem: Extracellular exchange